Drug: Thioridazine (USP/INN)
KEGG drug D00373
Also called: Mellaril-S (TN)

## Properties
* Formula: C21H26N2S2
* Exact mass: 370.1537
* Mol weight: 370.58

## Efficacy
* Antipsychotic, Sedative-hypnotic, Dopamine D2 receptor antagonist

## Targets
* DRD2

## Pathways of the targets
* Neuroactive ligand-receptor interaction (hsa04080)
* Dopaminergic synapse (hsa04728)

## Interactions
* Drug interaction

## Class
* Neuropsychiatric agent
* DG01478  Dopamine antagonist
* DG01474  Dopamine D2-receptor antagonist
* DG03200  Antipsychotic agent
* DG01905  Phenothiazine antipsychotics

## Classification
* Anatomical Therapeutic Chemical (ATC) classification > N NERVOUS SYSTEM > N05 PSYCHOLEPTICS > N05A ANTIPSYCHOTICS > N05AC Phenothiazines with piperidine structure > N05AC02 Thioridazine
* Drug groups > Neuropsychiatric agent > DG01478  Dopamine antagonist > DG01474  Dopamine D2-receptor antagonist > DG00882  Thioridazine
* Drug groups > Neuropsychiatric agent > DG03200  Antipsychotic agent > DG01905  Phenothiazine antipsychotics > DG00882  Thioridazine
* Target-based classification of drugs > G Protein-coupled receptors > Rhodopsin family > Dopamine > DRD2

## Comment
* Phenothiazine derivative
* ATC code: N05AC02
* Chemical structure group: DG00882
* Product (DG00882): D00798<US>

## Cross-references
* CAS: 50-52-2
* PubChem: 7847439
* LigandBox: D00373
* NIKKAJI: J4.104A
